Complex: Heterotrimeric G protein complex (GNAS-L, GNB5, GNG13)
Species: Homo sapiens
Database: CORUM
Description: GNAS is alternatively spliced, the variant in this complex is GNAS-L.
Synonyms: GNAS-L-GNB5-GNG13 complex; G protein alpha-beta-gamma trimer; G-protein alpha(s)-L-beta5-gamma13 complex
Functions: heterotrimeric G-protein complex; signal transduction; regulation of G protein-coupled receptor signaling pathway
Cell line: Sf9 cells
Purification: coimmunoprecipitation
Reference: PMID 25733868

Subunits (3):
- GNAS (GNAS complex locus): Guanine nucleotide-binding protein G(s) subunit alpha isoforms short
- GNB5 (G protein subunit beta 5): Guanine nucleotide-binding protein subunit beta-5
- GNG13 (G protein subunit gamma 13): Guanine nucleotide-binding protein G(I)/G(S)/G(O) subunit gamma-13
